# TreR regulon

Organism: Lactobacillus rhamnosus GG
Source: RegPrecise 3
Regulator type: Transcription factor
Regulation mode: repressor
Size: 3 genes in 1 operons
Method: comparative genomics reconstruction; positions are relative to the first gene's start codon

Regulated operons:
Operon treR-treA-treP
  Site: ATACCTGTACGTACAAGTAG at -61 (score 5.6)
  treR (LGG_00601): Trehalose utilization transcriptional repressor TreR, GntR family
  treA (LGG_00602): Trehalose-6-phosphate hydrolase (EC 3.2.1.93)
  treP (LGG_00603): Trehalose-specific PTS system, EIIABC component (EC 2.7.1.69)

Biological process: Trehalose utilization
Effector: Trehalose-6-phosphate
Regulator family: GntR/Others
Regulator locus tag: LGG_00601
Regulog: TreR - Lactobacillaceae
